Regulon: AHR1 regulon
Organism: Candida albicans SC5314
Source: YEASTRACT+
Targets: 1232 genes: 205 with DNA binding evidence, 1107 with expression evidence, 80 with both
Sign: positive means that the factor raises the gene's expression
Systematic name: C3_06000W_A
Product: Zn(II)2Cys6 transcription factor AHR1

Chip-on-chip (direct evidence; PMID 23855748). Strain SC5314. Condition: White cells. Genes bound (10):
AHR1, C3_05990C_A, CAM1, CR_06140W_A, CTA4, EFG1, GCN4, RME1, TEC1, ZRT2

Chip-on-chip (direct evidence; PMID 21299649). Strain SC5314. Condition: Control. Genes bound (171):
AAF1, ACH1, ACT1, ADH1, AHR1, ALS1, ALS4, APN2, ARF3, ARO10, BRG1, BUL1, C1_00540C_A, HOT1, C1_01630W_A, C1_01950C_A, C1_04030W_A, C1_05150C_A, C1_07040C_A, C1_08890C_A, C1_08900W_A, C1_09540W_A, C1_10420C_A, C1_10840C_A, C1_10850W_A,
C1_11320C_A, C1_11770C_A, C1_11790W_A, C1_12830C_A, C1_12840W_A, C1_13130C_A, C1_13330C_A, C1_13690C_A, C2_00690W_A, C2_02220C_A, MNN42, C2_03700W_A, C2_08150W_A, C2_08830W_A, C2_08910C_A, C2_08920W_A, C2_10170C_A, BET5, C3_05250C_A, C3_05450C_A, C3_06140W_A, C3_07100C_A, C3_07110W_A, C3_07550C_A, C4_02740W_A,
C4_03770W_A, C4_05250W_A, C4_06420W_A, C5_03430W_A, C5_04140W_A, C6_01370W_A, C6_02090C_A, C6_02140W_A, C6_02680W_A, C6_02810C_A, C6_03320W_A, C6_03520C_A, C6_03540W_A, C6_04140C_A, C6_04150W_A, C7_03230C_A, C7_03240W_A, C7_04210C_A, CAM1, CAN2, CAT2, CDR1, CFL11, CIS2, CMK1,
CRZ2, CR_02510W_A, CR_03780C_A, CR_04870C_A, CR_04880W_A, CR_06500C_A, CR_06510W_A, CR_06650C_A, CR_09100C_A, CR_09620C_A, CSH1, CSR1, CTA4, CTA8, CTF5, CTN3, CUP9, DCK1, DEF1, DYN1, EAP1, EFG1, EMC9, ENA21, FAD3,
FCR1, FGR17, FGR3, FLO8, FOX3, GAL1, GAL10, GAP1, GAP4, GAP6, GCN4, GIT2, GLN3, GLX3, GPX2, HGT1, HIT1, HSX11, HWP1, IAH1, IFD6, IFR1, IHD1, INO1, IPT1,
LSP1, LYS144, LYS4, MAK21, MAL31, MDR1, MIG1, MKK2, MNN14, MRR1, NCE102, NHP6A, NRG1, PEA2, PHM7, PHO8, PLB5, RAS2, RBR1, RFG1, RHB1, ROA1, ROB1, RPC31, RPS30,
RTA2, SAP5, SBP1, SCS7, SEO1, SMD3, SMI1, SOD5, SPO11, SSA2, STP2, TCC1, TOS1, TPK1, TRY4, TYE7, VPH1, WOR2, YKE2, ZCF20, ZCF6

Chip-on-chip (direct evidence; PMID 23855748). Strain SC5314. Condition: Opaque cells. Genes bound (88):
AAF1, AGA1, AHR1, ALS1, BRG1, BUL1, C1_01950C_A, C1_02730W_A, C1_03870C_A, CIS308, C1_10140C_A, C1_10840C_A, C1_10850W_A, C1_11320C_A, C1_11770C_A, C1_11790W_A, C2_00690W_A, C2_02190C_A, ZRC1, C2_06320W_A, SKY2, C2_08150W_A, C2_08830W_A, C3_05160C_A, C3_05990C_A,
C3_06830C_A, C3_06950W_A, C4_04860W_A, C5_03410C_A, C5_03430W_A, C5_04140W_A, C6_03320W_A, C7_00420C_A, C7_00430W_A, C7_03230C_A, C7_03240W_A, C7_04210C_A, CAM1, CAN3, CAT2, CDR1, CHT2, CHT3, CR_02630C_A, CR_03780C_A, CR_06140W_A, CR_06650C_A, CR_09100C_A, CSR1, CTA4,
CTA8, DYN1, ENA21, FCR1, FGR3, GCN4, GIT1, GLX3, GPX2, GRF10, GSP1, HGT1, HGT2, HSX11, INO1, LYS144, LYS4, MDR1, MKK2, MNN14, NRG1, OPT4, PHM7, PMT1, RBR1,
RFG1, RHB1, RME1, RPS30, SEO1, SOD5, SPO11, TEC1, WOR1, WOR2, WOR3, YWP1, ZRT2

Microarray analysis - wt vs TF mutant (indirect evidence; PMID 21299649). Strain SC5314. Condition: YPD 30.C. Genes positively regulated (12):
AIP2, ALS4, C1_05210C_A, C3_06050C_A, C6_03380W_A, CR_06330C_A, CTP1, HEM1, OPT1, SCW11, TIM9, TOM40

Microarray analysis - wt vs TF mutant (indirect evidence; PMID 21299649). Strain SC5314. Condition: YPD 30.C. Genes negatively regulated (5):
C6_02330W_A, CR_01260W_A, CYB2, PHO84, TVP18

RT-PCR - wt vs TF mutant (indirect evidence; PMID 32205353). Strain SN250A-. Condition: Lee's glucose medium at 30.C (control). Genes positively regulated (1):
ALS3

RT-PCR - wt vs TF mutant (indirect evidence; PMID 32345638). Strain SN152. Condition: SDG (minmal medium) growth at 37.C for 6h. Genes positively regulated (2):
ALS3, ECE1

RT-PCR - wt vs TF mutant (indirect evidence; PMID 32345638). Strain SN152. Condition: SDG (minmal medium) growth at 37.C for 6h with 10% human serum. Genes positively regulated (4):
ALS3, ECE1, HWP1, IHD1

RT-PCR - wt vs TF overexpression (indirect evidence; PMID 32345638). Strain SN152. Condition: SDG (minmal medium) growth at 37.C for 6h. Genes positively regulated (2):
ALS3, ECE1

RT-PCR - TF mutant vs TF complementation (indirect evidence; PMID 32345638). Strain SN152. Condition: SDG (minmal medium) growth at 37.C for 6h. Genes positively regulated (2):
ALS3, ECE1

RT-PCR - TF mutant vs TF complementation (indirect evidence; PMID 32345638). Strain SN152. Condition: SDG (minmal medium) growth at 37.C for 6h with 10% human serum. Genes positively regulated (2):
ALS3, ECE1

RT-PCR - wt vs TF mutant (indirect evidence; PMID 32345638). Strain SN152. Condition: SDG (minmal medium) growth at 37.C for 6h with 10% human serum. Genes negatively regulated (1):
C1_05920W_A

Microarray analysis - WT vs TF Deletion (indirect evidence; PMID 21299649). Strain BWP17. Condition: Cells were grown at 30°C in YPD and supplemented with uridine (50 μg/mL). Transcription factor gene deletion. Genes positively regulated (410):
ABZ1, ACC1, ACO1, ACO2, ADE6, ADH1, ADR1, AHR1, ALG6, ALS1, ALS2, ALS3, ANB1, ARG11, ARO8, ASN1, ATP1, BMT6, BRF1, BUL1, C1_00020C_A, C1_00030C_A, C1_00100C_A, C1_00210C_A, C1_01580W_A,
C1_01590C_A, C1_01940C_A, C1_02330C_A, C1_02850W_A, C1_03260W_A, C1_03280W_A, C1_04030W_A, C1_04600C_A, C1_05270C_A, C1_05750C_A, C1_05950C_A, C1_06770W_A, C1_06980C_A, C1_07130C_A, C1_07400C_A, C1_08520C_A, C1_08920W_A, C1_09210C_A, C1_09330W_A, C1_10620W_A, C1_10710C_A, C1_10850W_A, C1_11530C_A, C1_12870C_A, C1_12950W_A,
C1_13390W_A, C1_13810W_A, C1_13820C_A, C1_14090W_A, C1_14520W_A, HMA1, C2_00410C_A, NRI1, C2_02090W_A, C2_02490C_A, C2_02720W_A, C2_03410W_A, C2_03950W_A, C2_04480W_A, C2_04500W_A, C2_04520C_A, C2_04790C_A, C2_05220C_A, C2_05300C_A, C2_05580W_A, C2_06200C_A, C2_07190C_A, C2_07700C_A, C2_08910C_A, C2_08920W_A,
C2_09610W_A, C2_09910C_A, C3_00030C_A, C3_00160C_A, C3_00340W_A, C3_00410C_A, C3_00420W_A, C3_00450C_A, C3_00910W_A, C3_00990C_A, C3_02030W_A, C3_02040C_A, PSP2, C3_03110W_A, C3_03190C_A, C3_03200C_A, C3_03470W_A, C3_04040W_A, C3_05160C_A, C3_06400C_A, C3_07170C_A, DRS2, C3_07240W_A, C3_07550C_A, C3_07910W_A,
C3_07920W_A, C4_00100C_A, C4_00660W_A, C4_00690C_A, C4_00740W_A, YPP1, C4_00880W_A, C4_02160C_A, C4_02260C_A, C4_02850W_A, C4_03190W_A, C4_03730C_A, C4_03770W_A, C4_03780C_A, C4_04520W_A, C4_04820C_A, C4_05740C_A, C4_06790W_A, BRR2, C4_07140W_A, C4_07240W_A, C4_07260W_A, C5_00260W_A, C5_00310C_A, C5_00320W_A,
C5_00800C_A, PPR4, C5_01560C_A, C5_01870W_A, C5_02020C_A, C5_03290C_A, C5_03410C_A, C5_03650C_A, C5_03700C_A, C5_04120C_A, C5_04180W_A, C5_04620C_A, C5_05250C_A, C5_05510C_A, OCT1, C6_01350W_A, C6_01980C_A, C6_02310W_A, C6_02380W_A, C6_03220W_A, C6_03310W_A, C6_03320W_A, C6_03440W_A, C6_03470W_A, C6_03530C_A,
C6_03570W_A, C6_04050W_A, C6_04420W_A, C6_04450W_A, C7_00330C_A, C7_00380W_A, C7_01020C_A, C7_01040C_A, C7_01130C_A, QCE1, C7_01380W_A, C7_01600W_A, C7_02120C_A, C7_03310W_A, C7_03880C_A, C7_04210C_A, CAN3, CCT5, CDC39, CDR11, CEF3, CHS1, CHS3, CHS8, CHT3,
CIT1, CKB1, COX17, CPY1, CRL1, CRZ2, CR_00010C_A, NGS1, CR_00490W_A, CR_00670C_A, CR_01370C_A, CR_03110W_A, CR_03730C_A, CR_04150W_A, CR_04270C_A, CR_04500C_A, CR_04580W_A, CR_04600W_A, CR_04920W_A, CR_05550C_A, CR_06650C_A, CR_06790C_A, CR_07200W_A, CR_07760W_A, CR_07920W_A,
CR_08000C_A, CR_08400C_A, CR_09740W_A, GNP2, CR_10140W_A, CSH1, CSK1, CSP2, CTA4, CTF8, CYK3, CYT2, DAL1, DAO1, DEF1, DFG5, DIP5, DOG1, EAF6, ECM18, ECM22, ECM25, EHT1, EMC9, ENA2,
ENA21, ERG27, ERV1, FAV3, FBA1, FCY2, FCY23, FESUR1, FET34, FGR22, FGR41, FLC2, FPG1, FRP5, FTR2, FUM11, GAL1, GAL10, GCN20, GCN4, GIT2, GLN4, GLX3, GNP3, GPH1,
GPX2, GSC1, HGT1, HGT6, HGT7, HGT8, HIS4, HNM4, HOM2, HSP90, HXK2, HYS2, IFE2, IHD1, INO2, IRO1, KAR2, LAS1, LEU5, LHP1, MAK16, MAK21, MAK5, MAM33, MSC7,
MED20, MED5, MEF2, MET13, MEU1, MIA40, MIR1, MLT1, MNN14, MPP10, MRP2, MRPL19, MRPL27, MRPL3, MRPL37, MRPL40, MRPL6, MRPL8, MRPS9, MRV1, MRV8, MSM1, MST1, MTO1, MUB1,
NAG4, NAM7, NOP5, NPR2, NUO1, NUP, OAC1, OPT2, PAM16, PAM18, PAP1, PDB1, PDC11, PDC12, PFK2, PGA12, PGA27, PGA41, PGA5, PGA57, PGK1, PHM7, PIF1, PMA1, PRM9,
PRP22, PRS5, PRT1, PSD2, PUF3, PWP1, PXP2, PYC2, RBR1, RBT4, RCT1, REG1, REX3, RIM2, ROA1, RPA135, RPA190, RPA34, RPC11, RPC31, RPL12, RPL2, RPL27A, RPL4B, RPL9B,
RPP2B, RPS12, RPS3, RPS42, RPS4A, RPS5, RPS6A, RRN3, RTA2, SCH9, SCO1, SDA1, SET2, SFH5, SFU1, SGE1, SKI3, SNQ2, SPO7, SSB1, SSK2, TAC1, TAR1, TAZ1, TCC1,
TEC1, TEF1, TEL1, TFB3, THI20, TIF3, TIF4631, TIF5, TIM10, TIM22, TIM44, TIM54, TIM8, TOM22, TOM70, TPO2, TPO4, TRM9, TRP4, TUF1, URA2, UTP15, VAS1, VPS20, VPS8,
WOR2, XUT1, YCF1, YHM1, YML6, YMX6, YOR1, ZCF30, C7_01770W_A, CR_01860W_A

Microarray analysis - WT vs TF Deletion (indirect evidence; PMID 21299649). Strain BWP17. Condition: Cells were grown at 30°C in YPD and supplemented with uridine (50 μg/mL). Transcription factor gene deletion. Genes negatively regulated (513):
ACP1, ADA2, ADAEC, AGM1, AHP2, ALG9, AOX1, AOX2, APL4, ARC18, ARC35, ARF3, ARO9, ARP2, ASF1, ASR3, ATG9, ATP14, AUT7, AYR1, BAT21, BGL2, BMT1, BMT7, C1_00190C_A,
C1_00310W_A, C1_00520W_A, C1_00820W_A, C1_01040W_A, C1_01300W_A, C1_01490W_A, C1_02030C_A, C1_02100W_A, C1_02220C_A, C1_02270C_A, C1_02370C_A, PMP5, C1_03140W_A, C1_03150C_A, C1_03460C_A, C1_03540C_A, C1_03960C_A, C1_04160C_A, C1_04180W_A, C1_04700C_A, C1_05370C_A, C1_05440C_A, C1_06200W_A, C1_06360W_A, C1_06500W_A,
C1_06590C_A, RTT102, C1_07480C_A, C1_07610C_A, C1_07690C_A, C1_07840W_A, C1_07850C_A, C1_07990C_A, C1_08680C_A, C1_08760W_A, C1_08840W_A, C1_09000W_A, C1_09070W_A, C1_09540W_A, C1_09650W_A, RFA3, C1_09840C_A, C1_09980C_A, C1_10110W_A, GPC1, C1_10570C_A, C1_10730W_A, C1_10980W_A, C1_11620W_A, C1_11790W_A,
CWP419, C1_12180C_A, C1_12250C_A, C1_12370W_A, C1_12660W_A, C1_12700W_A, C1_12740W_A, RIB7, C1_12880C_A, C1_14060W_A, C2_00180C_A, C2_00420W_A, C2_00690W_A, C2_00770W_A, C2_00940W_A, C2_01190C_A, ENT2, C2_01490C_A, C2_01540W_A, C2_01630W_A, C2_01870C_A, C2_02130C_A, C2_02140C_A, C2_02220C_A, C2_02330W_A,
C2_02660W_A, C2_02670C_A, C2_03340W_A, C2_03700W_A, C2_03900C_A, C2_04100W_A, C2_04180C_A, C2_04450W_A, C2_04670W_A, C2_05060C_A, C2_05390C_A, C2_05990C_A, C2_06140C_A, C2_06740W_A, C2_08330W_A, C2_08420W_A, C2_08620W_A, C2_08660C_A, C2_08690C_A, C2_08740W_A, C2_08750W_A, C2_09030W_A, C2_09050C_A, C2_09290W_A, C2_09590C_A,
C2_09680W_A, C2_09960W_A, C2_09980W_A, C2_10470C_A, C3_00190W_A, C3_00380C_A, C3_01130C_A, C3_01210C_A, C3_01260C_A, C3_01440C_A, C3_01540W_A, PMP3, C3_02070C_A, C3_02120W_A, C3_02330C_A, C3_02580C_A, C3_02670W_A, BET5, C3_03150W_A, C3_03370C_A, C3_03440C_A, C3_04130W_A, C3_04230W_A, C3_04260W_A, C3_04330C_A,
C3_04650W_A, C3_04920C_A, C3_05060W_A, C3_05110W_A, C3_05750C_A, C3_06140W_A, C3_06280W_A, C3_06560W_A, C3_06730W_A, C3_06860C_A, C3_07070C_A, C3_07110W_A, C3_07350W_A, C3_07380W_A, C3_07540C_A, C3_07670W_A, HIR3, C4_00170W_A, C4_00580W_A, C4_01280C_A, C4_01470W_A, C4_01510W_A, C4_01960C_A, C4_02340W_A, C4_02460W_A,
C4_02930W_A, C4_02950C_A, C4_03000C_A, C4_03600C_A, C4_03700W_A, C4_03990C_A, C4_04040W_A, C4_04090C_A, C4_04560C_A, C4_04860W_A, C4_05080C_A, C4_05200C_A, PIS1, C4_05730W_A, C4_06450W_A, TCA17, C4_06620C_A, C4_07200C_A, C5_00530W_A, C5_01220W_A, C5_01420W_A, C5_01470C_A, C5_01530C_A, C5_01550C_A, C5_01880C_A,
C5_01900C_A, C5_02060W_A, C5_02140C_A, OPY1, SRG1, C5_02680W_A, C5_02810W_A, C5_02920W_A, C5_02980C_A, C5_03210C_A, C5_03260C_A, C5_03560W_A, C5_03770C_A, C5_03930C_A, C5_03960W_A, C5_03970W_A, C5_04140W_A, C5_04150C_A, C5_04320C_A, C5_04360C_A, C5_04410C_A, C5_04550W_A, C5_04950C_A, C5_05060C_A, C5_05210W_A,
C6_00430C_A, C6_00630W_A, C6_01120C_A, C6_01210W_A, C6_01490C_A, C6_01520W_A, C6_01560W_A, C6_01620W_A, C6_01870C_A, C6_01880W_A, C6_01920C_A, C6_01960W_A, C6_02030C_A, CMI1, C6_02200C_A, C6_02420W_A, C6_02450W_A, C6_02490C_A, C6_02930W_A, C6_02940C_A, C6_03000C_A, C6_03420W_A, C6_03620C_A, PHO80, C6_03880W_A,
C6_03990C_A, C6_04250W_A, C6_04280W_A, C6_04300W_A, C7_00420C_A, C7_00460W_A, C7_00790W_A, C7_01170C_A, SPC72, C7_01490W_A, C7_01690W_A, C7_01910C_A, C7_02080W_A, C7_02170C_A, C7_02220C_A, C7_02470C_A, C7_02520W_A, C7_02540W_A, C7_02660C_A, C7_02670W_A, C7_02920W_A, C7_03280C_A, C7_03760W_A, C7_03860W_A, C7_04340C_A,
CAT2, CCN1, CDC12, CDC43, CDC50, CDC6, CDG1, CEK1, CEK2, CHL4, CLN3, CMK2, COX6, COX8, CR_00090C_A, CR_00310C_A, CR_00690C_A, CR_00700W_A, CR_00810W_A, CR_00820C_A, CR_00880W_A, CR_01070W_A, CR_01090W_A, TAF10, CR_01490C_A,
CR_02270C_A, CR_02680W_A, CR_02880W_A, CR_03000C_A, CR_03220C_A, CR_03410W_A, CR_03780C_A, CR_04020C_A, CR_04120C_A, CR_04350C_A, CR_04490C_A, CR_04860C_A, CR_04870C_A, CR_05130C_A, CR_05310W_A, CR_05360C_A, CR_05450C_A, CR_05460W_A, CR_05700C_A, CR_05760C_A, CR_06070W_A, CR_06170W_A, CR_06270W_A, CR_06500C_A, CR_06510W_A,
CR_06520C_A, CR_07140C_A, CR_07500W_A, CR_08670C_A, CR_08900C_A, SLP3, CR_09100C_A, CR_09310W_A, CR_09410W_A, CR_09570W_A, CR_09670C_A, CR_10200W_A, CSM3, CSP1, CTA8, CTA9, CWH8, DAD1, DAD3, DAL52, DAL81, DOS2, DOT1, DPB2, DPM2,
DPM3, DPP1, DPP3, DSE1, ERD1, FAV2, FDH1, FGR3, FGR38, FGR42, FGR44, FGR6-1, FGR6-3, GEF2, GIT3, GIT4, GLO2, GOA1, GPX3, GRE2, GRE3, GST2, GTT11, HGT4, HGT5,
HHO1, HHT1, HHT2, HIS1, HMI1, HSK3, HSM3, HSP31, HTA2, IFF9, INT1, IPK1, IPK2, KAR3, KCH1, KCS1, KIC1, KIP3, KIS2, KNS1, KSP1, LEU4, LEU42, LIP5, LPG20,
LYS14, LYS143, MBF1, MDM10, MED11, MED19, MFALPHA, MIF2, MIT1, MNN13, MNN4, MOH1, MSH3, MSO1, MTW1, NDE1, NIP100, NPL4, OCA1, ORM1, PCK1, PCL1, PCL2, PEX17, PGA1,
PGA14, PGA19, PGA26, PGA48, PGA54, PHHB, PHO112, PHO113, PHR1, PMM1, PMS1, PMT4, PNC1, PPT2, PRE1, PRE3, PRP45, PSF3, QCR8, RAD54, RAD7, RBR2, RBT5, RCE1, RFG1,
RFX2, RGT1, RHB1, RHD3, RIM13, RIM9, RPN6, RPS26A, RPS28B, RUB1, SAC1, SAP3, SCW4, SDC1, SEC14, SEC22, SEC5, SEC61, SEC72, SFC1, SFL1, SFL2, SGO1, SLY41, SNX4,
SOD2, SOD3, SPC3, SPO11, SRT1, SSN3, STF2, STP2, SUA72, SUR7, SYN8, SYS3, TAF19, TFS1, THI13, TLG2, TLO1, TRS20, TRS33, TRX1, UBC15, UBC4, UGA6, UME6, VMA10,
VMA7, VPS17, VPS23, VTC3, WSC1, YAK1, YBL053, YDC1, YOX1, YSA1, YWP1, ZCF6, ZRT101

Microarray analysis - WT vs TF Deletion (indirect evidence; PMID 35127551). Strain SN250. Condition: Strains were grown at 30 °C in uridine-supplemented YPD and gene expression was profiled after 48 h under hyphae-promoting hypoxic conditions (37 °C, 1% O₂). Transcription factor gene deletion. Genes positively regulated (104):
AAT22, ALG2, ALG5, AOX2, ATP19, ATP20, ATP7, C1_05630C_A, C1_08920W_A, C1_10140C_A, C1_10970W_A, C1_12250C_A, C1_13720W_A, ZMS1, C2_00860C_A, C2_02310W_A, C2_02710C_A, C2_05160C_A, C2_07860W_A, C2_08170W_A, C3_00340W_A, C3_01140W_A, EVP1, C3_07540C_A, YPP1,
C4_01760W_A, C4_04820C_A, C4_06430C_A, C5_00820W_A, C5_01050C_A, C5_04140W_A, C7_00430W_A, C7_02120C_A, C7_02340C_A, CAR1, CDC10, CDC12, CDC20, CDC54, CHS1, CHT2, CRH11, CR_03020C_A, CR_05910W_A, CR_06500C_A, CR_06510W_A, CR_09810W_A, CR_10130W_A, CYT1, DAO2,
DIM1, DYN1, ECM331, EMP70, FDH1, FEN12, FET31, FGR29, FRE7, FUM12, GCV3, GIN1, GLY1, GPD1, GUK1, HGC1, HHF1, HSP31, HTA1, HTA2, HTA3, INT1, JEN2, KTI11, LSP1,
MLC1, MNN12, MYO1, NHP6A, NUP84, PDK2, PFK2, PGA18, PLC1, PRT1, PTH1, QCR9, REI1, RHR2, RPL7, RPL9B, RSR1, SET2, SFC1, SKN1, SNL1, SNM1, STP4, TIM12, TPI1,
TYE7, UAP1, VRG4, ZCF8

Microarray analysis - WT vs TF Deletion (indirect evidence; PMID 35127551). Strain SN250. Condition: Strains were grown at 30 °C in uridine-supplemented YPD and gene expression was profiled after 48 h under hyphae-promoting hypoxic conditions (37 °C, 1% O₂). Transcription factor gene deletion. Genes negatively regulated (113):
ALK2, ALS2, ALS4, ARP8, ATF1, ATG15, BIO32, BUB3, BUL1, C1_01040W_A, C1_01610C_A, C1_01890C_A, C1_05200C_A, C1_05520W_A, C1_06980C_A, C1_09210C_A, C1_10840C_A, C1_11260C_A, C1_11530C_A, C1_11610C_A, C1_14330W_A, C2_00640W_A, C2_00740C_A, C2_04850C_A, SKY2,
C2_07920W_A, C2_08200W_A, C2_10870W_A, C3_00630W_A, C3_02260C_A, C3_04330C_A, C3_04720C_A, C3_06670C_A, C4_02340W_A, C4_02510W_A, C4_02690W_A, C4_05590W_A, C4_06950W_A, C5_02680W_A, C5_02830W_A, C6_00920W_A, C6_01360W_A, C6_01420C_A, C6_01870C_A, C6_02020C_A, C6_02790C_A, C6_03260W_A, C6_03310W_A, C6_03320W_A, C6_03460W_A,
C6_04650W_A, C7_00260C_A, C7_00680W_A, C7_00880C_A, CAN3, CIP1, CKA1, CRZ2, CR_03120W_A, CR_03410W_A, CR_06090W_A, CR_06260W_A, ICE2, CR_08420W_A, CR_08650C_A, CR_08880C_A, CR_09140C_A, CR_09440C_A, CR_09610C_A, CR_10060W_A, CR_10810C_A, CSP37, ECI1, ERO1, FET34,
FGR32, GAL10, GAL102, GAL7, GAT1, GPX2, GYP7, HGT1, HOS3, INO1, LEU4, LPG20, LPI9, MET14, MET2, MHP1, MOH1, MXR1, NAG4, OPT2, OPT4, ORM1, OSM1, PEX5, PIR1,
PRE1, PRP22, PTC8, RPN8, SCT1, SNX4, TAF145, TRX1, TRY6, UTR2, WSC1, ZNC1, ZSF1
